Organism: Salmonella gallinarum (strain 287/91 / NCTC 13346)

Sub-pathway: CTP from cytidine
Step 1 of 3: Uridine kinase, gene udk (SG2154), UniProt B5RBW3, EC 2.7.1.48
  uridine + ATP = UMP + ADP + H(+) [RHEA:16825]
  cytidine + ATP = CMP + ADP + H(+) [RHEA:24674]
  Location: Cytoplasm
  Evidence for the pathway: by sequence model

Pathway: CTP biosynthesis via salvage pathway (pyrimidine metabolism) in Salmonella gallinarum (strain 287/91 / NCTC 13346).
